Organisms with evidence: Solanum lycopersicum
Source: PlantCyc 17.0

Reaction steps:
1. 3-decanoyl-3',4-di(3-methylbutanoyl)sucrose + acetyl-CoA => 2-acetyl-3-decanoyl-3',4-di(3-methylbutanoyl)sucrose + coenzyme A (EC 2.3.1)
   enzyme: sucrose 3-decanoyl-4-isovaleroyl-3'-isovaleroyl-2-acetyltransferase [Solanum lycopersicum], encoded by ASAT4; evidence: PMID 22988115, 16616872, 26715757. Note: Investigation of overlapping regions on chromosome 1 of introgression lines of Solanum lycopersicum and Solanum pennellii enabled to identify a gene, i.e. ASAT4, formerly referred to as AT2, which encodes for an acyltransferase of the BAHD family. Using a green fluorescent protein β-glucuronidase (GFP) fusion protein the expression of the gene was shown to occur in stems and petioles and specifically in I/IV type trichomes of Solanum lycopersicum. The molecular function of the ASAT4 encoded protein could be demonstrated via virus-induced gene silencing (VIGS) which constructs either suppressed single genes or all three genes indicated by bioinformatics analysis to potentially encode for BAHD enzymes. Only the silencing of ASAT4, either alone or with the two other candidate genes, proved to significantly decrease the overall production of acylsuccroses, especially those who lacked an acyl group on the 2-position of the pyranose moiety of sucrose. RNAi transformed Solanum lycopersicum plants with gradually suppressed ASAT4 expression showed a significant shift towards acylsucroses missing the acetylation on the pyranose 2-position. In addition, the functional complementation of Solanum pennelliii introgression lines lacking the ASAT4 gene with ASAT4 restored both the overall acylsucrose amount and acylsucroses bearing an acetyl-group at C-2 of the pyranose ring. Moreover, heterologous expression of ASAT2 in the yeast Pichia pastoris resulted in a recombinant protein which was able to utilize acetyl-CoA as acyl donor forming sucrose-2-acetyl-3-decanoyl-4-isovaleroyl-3'-isovalerate from sucrose-3-decanoyl-4-isoveleroyl-3'-isovalerate, sucrose-2-acetyl-3-isobutanoyl-4-isovaleroyl-3'-isovalerate from sucrose-3-isobutanoyl-4-isovaleroyl-3'-isovalerate, sucrose-2-acetyl-3-lauroyl-4-isovaleroyl-3'-isovalerate from sucrose-3-lauroyl-4-isovaleroyl-3'-isovalerate and also sucrose-2-acetyl-3-(2-methyl)butyryl-4-isovaleroyl-3'-isovalerate from sucrose-3-(2-methyl)butyryl-4-isovaleroyl-3'-isovalerate. In vitro experiments with all four acyltransferases (ASAT1-4) in the assay confirmed that the respective enzymes act in a determined order on sucrose when fed with various acyl-CoA's to produce the main acylsucrose metabolites found in Solanum lycopersicum M82.
2. 3-isobutanoyl-3',4-di(3-methylbutanoyl)sucrose + acetyl-CoA => 2-acetyl-3-isobutanoyl-3',4-di(3-methylbutanoyl)sucrose + coenzyme A (EC 2.3.1)
   enzyme: sucrose 3-isobutyryl-4-isovaleroyl-3'-isovaleroyl-2-acetyltransferase [Solanum lycopersicum], encoded by ASAT4; evidence: PMID 22988115, 16616872, 26715757. Note: Investigation of overlapping regions on chromosome 1 of introgression lines of Solanum lycopersicum and Solanum pennellii enabled to identify a gene, i.e. ASAT4, formerly referred to as AT2, which encodes for an acyltransferase of the BAHD family. Using a green fluorescent protein β-glucuronidase (GFP) fusion protein the expression of the gene was shown to occur in stems and petioles and specifically in I/IV type trichomes of Solanum lycopersicum. The molecular function of the ASAT4 encoded protein could be demonstrated via virus-induced gene silencing (VIGS) which constructs either suppressed single genes or all three genes indicated by bioinformatics analysis to potentially encode for BAHD enzymes. Only the silencing of ASAT4, either alone or with the two other candidate genes, proved to significantly decrease the overall production of acylsuccroses, especially those who lacked an acyl group on the 2-position of the pyranose moiety of sucrose. RNAi transformed Solanum lycopersicum plants with gradually suppressed ASAT4 expression showed a significant shift towards acylsucroses missing the acetylation on the pyranose 2-position. In addition, the functional complementation of Solanum pennelliii introgression lines lacking the ASAT4 gene with ASAT4 restored both the overall acylsucrose amount and acylsucroses bearing an acetyl-group at C-2 of the pyranose ring. Moreover, heterologous expression of ASAT2 in the yeast Pichia pastoris resulted in a recombinant protein which was able to utilize acetyl-CoA as acyl donor forming sucrose-2-acetyl-3-decanoyl-4-isovaleroyl-3'-isovalerate from sucrose-3-decanoyl-4-isoveleroyl-3'-isovalerate, sucrose-2-acetyl-3-isobutanoyl-4-isovaleroyl-3'-isovalerate from sucrose-3-isobutanoyl-4-isovaleroyl-3'-isovalerate, sucrose-2-acetyl-3-lauroyl-4-isovaleroyl-3'-isovalerate from sucrose-3-lauroyl-4-isovaleroyl-3'-isovalerate and also sucrose-2-acetyl-3-(2-methyl)butyryl-4-isovaleroyl-3'-isovalerate from sucrose-3-(2-methyl)butyryl-4-isovaleroyl-3'-isovalerate. In vitro experiments with all four acyltransferases (ASAT1-4) in the assay confirmed that the respective enzymes act in a determined order on sucrose when fed with various acyl-CoA's to produce the main acylsucrose metabolites found in Solanum lycopersicum M82.
3. 3-dodecanoyl-3',4-di(3-methylbutanoyl)sucrose + acetyl-CoA => 2-acetyl-3-dodecanoyl-3',4-di(3-methylbutanoyl)sucrose + coenzyme A (EC 2.3.1)
   enzyme: sucrose 3-lauroyl-4-isovaleroyl-3'-isovaleroyl-2-acetyltransferase [Solanum lycopersicum], encoded by ASAT4; evidence: PMID 22988115, 16616872, 26715757. Note: Investigation of overlapping regions on chromosome 1 of introgression lines of Solanum lycopersicum and Solanum pennellii enabled to identify a gene, i.e. ASAT4, formerly referred to as AT2, which encodes for an acyltransferase of the BAHD family. Using a green fluorescent protein β-glucuronidase (GFP) fusion protein the expression of the gene was shown to occur in stems and petioles and specifically in I/IV type trichomes of Solanum lycopersicum. The molecular function of the ASAT4 encoded protein could be demonstrated via virus-induced gene silencing (VIGS) which constructs either suppressed single genes or all three genes indicated by bioinformatics analysis to potentially encode for BAHD enzymes. Only the silencing of ASAT4, either alone or with the two other candidate genes, proved to significantly decrease the overall production of acylsuccroses, especially those who lacked an acyl group on the 2-position of the pyranose moiety of sucrose. RNAi transformed Solanum lycopersicum plants with gradually suppressed ASAT4 expression showed a significant shift towards acylsucroses missing the acetylation on the pyranose 2-position. In addition, the functional complementation of Solanum pennelliii introgression lines lacking the ASAT4 gene with ASAT4 restored both the overall acylsucrose amount and acylsucroses bearing an acetyl-group at C-2 of the pyranose ring. Moreover, heterologous expression of ASAT2 in the yeast Pichia pastoris resulted in a recombinant protein which was able to utilize acetyl-CoA as acyl donor forming sucrose-2-acetyl-3-decanoyl-4-isovaleroyl-3'-isovalerate from sucrose-3-decanoyl-4-isoveleroyl-3'-isovalerate, sucrose-2-acetyl-3-isobutanoyl-4-isovaleroyl-3'-isovalerate from sucrose-3-isobutanoyl-4-isovaleroyl-3'-isovalerate, sucrose-2-acetyl-3-lauroyl-4-isovaleroyl-3'-isovalerate from sucrose-3-lauroyl-4-isovaleroyl-3'-isovalerate and also sucrose-2-acetyl-3-(2-methyl)butyryl-4-isovaleroyl-3'-isovalerate from sucrose-3-(2-methyl)butyryl-4-isovaleroyl-3'-isovalerate. In vitro experiments with all four acyltransferases (ASAT1-4) in the assay confirmed that the respective enzymes act in a determined order on sucrose when fed with various acyl-CoA's to produce the main acylsucrose metabolites found in Solanum lycopersicum M82.
4. 3-(2-methylbutanoyl)-3',4-di(3-methylbutanoyl)sucrose + acetyl-CoA => 2-acetyl-3-(2-methylbutanoyl)-3',4-di(3-methylbutanoyl)sucrose + coenzyme A (EC 2.3.1)
   enzyme: sucrose 3-(2-methyl)butyryl-4-isovaleroyl-3'-isovaleroyl-2-acetyltransferase [Solanum lycopersicum], encoded by ASAT4; evidence: PMID 22988115, 16616872, 26715757. Note: Investigation of overlapping regions on chromosome 1 of introgression lines of Solanum lycopersicum and Solanum pennellii enabled to identify a gene, i.e. ASAT4, formerly referred to as AT2, which encodes for an acyltransferase of the BAHD family. Using a green fluorescent protein β-glucuronidase (GFP) fusion protein the expression of the gene was shown to occur in stems and petioles and specifically in I/IV type trichomes of Solanum lycopersicum. The molecular function of the ASAT4 encoded protein could be demonstrated via virus-induced gene silencing (VIGS) which constructs either suppressed single genes or all three genes indicated by bioinformatics analysis to potentially encode for BAHD enzymes. Only the silencing of ASAT4, either alone or with the two other candidate genes, proved to significantly decrease the overall production of acylsuccroses, especially those who lacked an acyl group on the 2-position of the pyranose moiety of sucrose. RNAi transformed Solanum lycopersicum plants with gradually suppressed ASAT4 expression showed a significant shift towards acylsucroses missing the acetylation on the pyranose 2-position. In addition, the functional complementation of Solanum pennelliii introgression lines lacking the ASAT4 gene with ASAT4 restored both the overall acylsucrose amount and acylsucroses bearing an acetyl-group at C-2 of the pyranose ring. Moreover, heterologous expression of ASAT2 in the yeast Pichia pastoris resulted in a recombinant protein which was able to utilize acetyl-CoA as acyl donor forming sucrose-2-acetyl-3-decanoyl-4-isovaleroyl-3'-isovalerate from sucrose-3-decanoyl-4-isoveleroyl-3'-isovalerate, sucrose-2-acetyl-3-isobutanoyl-4-isovaleroyl-3'-isovalerate from sucrose-3-isobutanoyl-4-isovaleroyl-3'-isovalerate, sucrose-2-acetyl-3-lauroyl-4-isovaleroyl-3'-isovalerate from sucrose-3-lauroyl-4-isovaleroyl-3'-isovalerate and also sucrose-2-acetyl-3-(2-methyl)butyryl-4-isovaleroyl-3'-isovalerate from sucrose-3-(2-methyl)butyryl-4-isovaleroyl-3'-isovalerate. In vitro experiments with all four acyltransferases (ASAT1-4) in the assay confirmed that the respective enzymes act in a determined order on sucrose when fed with various acyl-CoA's to produce the main acylsucrose metabolites found in Solanum lycopersicum M82.

Genes (1): ASAT4

Pathway name: tetraacylsucrose biosynthesis (Solanum)

Identifier: PWY18C3-11
Pathway class: Acylsugar biosynthesis; Metabolic Clusters
Part of: superpathway of acylsucrose biosynthesis (cultivated tomato)
Linked pathways: 3-decanoyl-3',4-di(3-methylbutanoyl)sucrose -> triacylsucrose biosynthesis (Solanum); 3-isobutanoyl-3',4-di(3-methylbutanoyl)sucrose -> triacylsucrose biosynthesis (Solanum); 3-dodecanoyl-3',4-di(3-methylbutanoyl)sucrose -> triacylsucrose biosynthesis (Solanum); 3-(2-methylbutanoyl)-3',4-di(3-methylbutanoyl)sucrose -> triacylsucrose biosynthesis (Solanum)
Expected taxonomic range: Solanaceae
References: PMID 18476873, 11607435, 21098679, 16664099, 18807203, 21068365, 21518882, 24772058, 20113441, 23054567, 25064008, 16616872, 22988115, 26715757

Summary:
Glandular trichomes found on the surface of leaves, stems and flowers are known to secrete specialized metabolites involved in the defense system of plants [PMID 18476873]. Ayclsugars, i.e. ayclsucroses (summarized in superpathway of acylsucrose biosynthesis (cultivated tomato)) and acylglucoses [PMID 11607435] are characteristic specialized metabolites found predominantly in the Solanaceae family [PMID 21098679] and may account for up to 20% of the leaf dry weight [PMID 16664099]. Those compounds have been shown to exhibit a broad-range of insecticidal properties [PMID 18807203] which include interacting with phytohormones [PMID 21068365], feeding behaviors of pests and serving as food source for pest larvae, e.g. in Nicotiana plants causing a certain volatile profile that attracts the larvae predators [PMID 21518882]. Acylsugars have also found applications in the food, cosmetics and pharmaceutical industries where they are used as nonhazardous additives. Tetraacylsucroses (this pathway) and triacylsucroses (see triacylsucrose biosynthesis (Solanum)) are the major acylsucroses accumulating in the cultivated tomato Solanum lycopersicum [PMID 22988115, 24772058] and are dependent on the precursor flux from monoacylated (see monoacylsucrose biosynthesis (Solanum)) via diacylated (see diacylsucrose biosynthesis (Solanum)) intermediates. Research on these specialized metabolites of the Solanaceae family has been intensified because of the widespread occurrence throughout the family, acylsugar diversity and geographical distribution which reflects acyl pattern on the sucrose scaffold [PMID 20113441]. The latter is especially obvious in wild species of Solanum (see acylsucrose biosynthesis (Solanum pennellii) and acylsucrose biosynthesis (Solanum habrochaites)) [PMID 23054567]. One of the research focus points is the elucidation of respective acylsugar pathways which will eventually allow conferring beneficial properties (for instance stress tolerance) [PMID 25064008] of wild species, e.g. Solanum pennellii to cultivated Solaneceae species such as Solanum lycopersicum, potato or Petunia. Investigation of overlapping regions on chromosome 1 of introgression lines of Solanum lycopersicum and Solanum pennellii enabled to identify a gene, i.e. ASAT4, formerly referred to as AT2 [PMID 22988115], which encodes for an acyltransferase of the BAHD family [PMID 16616872]. The molecular function of the ASAT4 encoded protein could be demonstrated via virus-induced gene silencing (VIGS), RNAi transformed Solanum lycopersicum plants and functional complementation of Solanum pennelliii introgression lines lacking the ASAT4 gene. Moreover, heterologous expression of ASAT4 (AT2) in the yeast Pichia pastoris resulted in a recombinant protein which was able to utilize acetyl-CoA as acyl donor forming sucrose-2-acetyl-3-decanoyl-4-isovaleroyl-3'-isovalerate from sucrose-3-decanoyl-4-isoveleroyl-3'-isovalerate, sucrose-2-acetyl-3-isobutanoyl-4-isovaleroyl-3'-isovalerate from sucrose-3-isobutanoyl-4-isovaleroyl-3'-isovalerate, sucrose-2-acetyl-3-lauroyl-4-isovaleroyl-3'-isovalerate from sucrose-3-lauroyl-4-isovaleroyl-3'-isovalerate and also sucrose-2-acetyl-3-(2-methyl)butyryl-4-isovaleroyl-3'-isovalerate from sucrose-3-(2-methyl)butyryl-4-isovaleroyl-3'-isovalerate [PMID 22988115]. The latter experiment was confirmed via an in vitro experiments with all four acyltransferases (ASAT1-4) in the assay which produced the main acylsucrose metabolites found in Solanum lycopersicum M82 when fed with various acyl-CoA's [PMID 26715757].
